Pathway figure: Schematic representation of the proposed intracellular trafficking pathways of NPRA through the multi-organelle systems in cell compartments:
Paper: Emerging concepts of receptor endocytosis and concurrent intracellular signaling: Mechanisms of guanylyl cyclase/natriuretic peptide receptor-A activation and trafficking. Indra Mani, et al. Cell Signal. ;60:17-30. PMC6836728, F5
Text mining of the figure suggests these Homo sapiens genes: DAB2, GC, 107966124

Caption: Activated cell-surface NPRA is internalized and sorted at the early endosome. The fate of the receptor, with the recycling endosome, has important consequences for biological responses, although the degradative pathway is via multivesicular bodies (MVBs)/lysosome. Typical pathways to the nucleus and mitochondria have been proposed to favor survival, but the transport mechanisms have not yet been established. Conversely, ligand-activated ANP-NPRA complexes recycle back on plasma membranes for re-endocytosis.
